Organism: Homo sapiens
EC: 2.7.7.7
Location: Nucleus
General function: Involved in DNA binding
Specific function: Gap-filling polymerase involved in repair of DNA double-strand breaks by non-homologous end joining (NHEJ). Participates in immunoglobulin (Ig) light chain gene rearrangement in V(D)J recombination.
Domains: DNA_pol_lambd_f (PF10391)

Reactions
Deoxynucleoside triphosphate + DNA(n) = Pyrophosphate + DNA(n + 1) (experimental data)

Associated metabolites
Magnesium; Pyrophosphate; dCTP; Thymidine 5'-triphosphate; dGTP; Deoxyadenosine triphosphate; Phosphate

Pathways
Non-homologous end-joining (map03450)

Gene Ontology
Biological process: somatic hypermutation of immunoglobulin genes; DNA repair; B cell differentiation; DNA recombination
Cellular component: nucleus
Component: cell part; intracellular
Function: dna nucleotidylexotransferase activity; dna-directed dna polymerase activity; catalytic activity; transferase activity; transferase activity, transferring phosphorus-containing groups; nucleic acid binding; dna binding; dna polymerase activity; binding; nucleotidyltransferase activity
Molecular function: DNA binding; metal ion binding; DNA-directed DNA polymerase activity; DNA nucleotidylexotransferase activity
Process: metabolic process; macromolecule metabolic process; cellular macromolecule metabolic process; dna metabolic process; dna replication

References
PMID 18669648, PMID 19690332, PMID 19413330, PMID 10982892, PMID 10747040

Protein: DNA-directed DNA/RNA polymerase mu (gene POLM, UniProt Q9NP87, HMDBP00964, locus 7p13); also called Pol Mu, Terminal transferase